Complex: GBAF (SWI/SNF) ATP-dependent chromatin remodeling complex, ACTL6B-BICRAL-SMARCA2 variant
Organism: Mus musculus
Complex Portal accession: CPX-4228
Also called: GBAF complex; non-canonical SWI/SNF complex; non-canonical BAF complex; mammalian SWI/SNF complex; GBAF ATP-dependent chromatin remodeling complex; SWI/SNF ATP-dependent chromatin remodelling complex; GBAF chromatin remodeling complex; SWI/SNF complex; SWItch/Sucrose Non-Fermentable complex; BAF complex; BRG1-associated factors complex; mSWI/SNF complex; GLTSCR1L-containing chromatin remodeling complex; ncBAF complex; non-canonical BRD9-containing BAF chromatin remodeling complex

An ATP-dependent chromatin remodeling complex that is predominately recruited to Ctcf (Q61164), Klf4 (Q60793) and Sp5-dependent targets sites, promoters and enhancers, depending on cell type. Targeted to chromatin, especially to H3K27ac, H3K4me1 and H3K4me3 markers, via by the bromo domain of its BRD9 subunit. Recruitment may be aided by Brd4 (Q9ESU6), especially in embryonic stem cells (ESC). Acts predominantly as a transcriptional activator that regulates tissue development, cell differentiation and cell proliferation and maintains naive pluripotency in ESC.

Properties: The SWI/SNF complexes have been reported as consisting of 8 to 14 subunits. It is likely that the two ATPases, Smarca2/Brm and Smarca4/Brg1, do not co-occur in the same complex. It is unclear if the 3 Bcl7 protein occur in the same complex or form further variants. May contain 2 instances of subunit Smarcc1. Closely related to Bicra (Gltscr1) variant (CPX-4227). Distinguished from the canonical SWI/SNF complexes by the inclusion of Bcl7a/b/c, Bicral, Brd9 and Ss18 and lack of canonical core subunits Arid1a/b (A2BH40/E9Q4N7), Dpf2 (Q61103), Smarcb1 (Q9Z0H3), or Smarce1 (O54941).

Gene Ontology: GBAF complex (GO:0140288); chromatin remodeling (GO:0006338); ATPase activity (GO:0016887); chromatin (GO:0000785); ATP binding (GO:0005524); negative regulation of cell differentiation (GO:0045596); regulation of transcription from RNA polymerase II promoter (GO:0006357); positive regulation of stem cell population maintenance (GO:1902459); positive regulation of cell population proliferation (GO:0008284); ATPase-dependent chromatin remodeler activity (GO:0140658)

Components:
- Bcl7c (B-cell CLL/lymphoma 7 protein family member C, UniProt O08664)
- Actb (Actin, cytoplasmic 1, UniProt P60710)
- Smarcc1 (SWI/SNF complex subunit SMARCC1, UniProt P97496)
- Brd9 (Bromodomain-containing protein 9, UniProt Q3UQU0)
- Smarcd1 (SWI/SNF-related matrix-associated actin-dependent regulator of chromatin subfamily D member 1, UniProt Q61466)
- Ss18 (Protein SSXT, UniProt Q62280)
- Smarca2 (SWI/SNF-related matrix-associated actin-dependent regulator of chromatin subfamily A member 2, UniProt Q6DIC0)
- Bicral (BRD4-interacting chromatin-remodeling complex-associated protein-like, UniProt Q8CHH5)
- Bcl7b (B-cell CLL/lymphoma 7 protein family member B, UniProt Q921K9)
- Actl6b (Actin-like protein 6B, UniProt Q99MR0)
- Bcl7a (B-cell CLL/lymphoma 7 protein family member A, UniProt Q9CXE2)

EC: 3.6.4
Evidence: biological system reconstruction evidence based on inference from background scientific knowledge used in manual assertion (ECO:0005547)
References: PMID 11790558, PMID 23644491, PMID 9843504, PMID 28408647, PMID 30397315, PMID 12620226, PMID 29374058, PMID 30510198, PMID PPR59167